Curated chemical-gene interactions, Comparative Toxicogenomics Database
Organism: Homo sapiens

The compound affects the activity of protein:
- CACNA1C, KCNH2, SCN5A (PMID 28641963)
- KCNQ2, KCNQ3 (PMID 26627826)

The compound results in increased activity of protein:
- KCNQ4 (PMID 16904708)

The compound results in decreased expression of protein:
- SAE1 (PMID 34509475)

Interactions in context:
- KCNQ3 protein mutant form results in decreased susceptibility to the compound (PMID 26627826)
- [the compound results in increased activity of KCNQ4 protein] which results in increased export of Rubidium (PMID 21782781)
- [the compound results in increased activity of KCNQ4 protein] which results in increased import of Thallium (PMID 21782781)

Effects on cell and tissue processes:
- the compound affects action potential, in Myocytes, Cardiac (PMID 28641963)

Compound: ezogabine (MeSH C101866)
